Caption: Possible strigolactone signaling pathway: Signaling components of SLs signaling pathway in rice include a putative αβ hydrolase receptor (D14), F-box protein, a component of SCF complex (D3), and a ClpATPase (D53). This complex regulates gene expression by controlling degradation of various transcription factors, which act as either repressors or activators of transcription. SL distribution is regulated via PDR1 transporter within the plants and outside into the rhizosphere.
Paper: Emerging Roles of Strigolactones in Plant Responses to Stress and Development. Amita Pandey, et al. Front Plant Sci. 2016;7:434. PMC4821062, F4
Pathway figure: Possible strigolactone signaling pathway: Signaling components of SLs signaling pathway in rice include a putative AB hydrolase receptor (D14), F-box protein, a component of SCF complex (D3), and a ClpATPase (D53)
